Purine Riboucleotide De Novo Biosynthesis (MetaCyc pathway class)

ModelSEED biochemistry holds 16 reactions in this class.

Broader classes: Purine Nucleotide De Novo Biosynthesis; Purine Nucleotide Biosynthesis; Nucleoside and Nucleotide Biosynthesis

Narrower classes: Inosine-5'-phosphate Biosynthesis

Pathways whose reactions all fall in this class (5):
- adenosine ribonucleotides de novo biosynthesis (3 reactions)
- guanosine ribonucleotides de novo biosynthesis (4 reactions)
- inosine-5'-phosphate biosynthesis I (7 reactions)
- inosine-5'-phosphate biosynthesis II (6 reactions)
- inosine-5'-phosphate biosynthesis III (6 reactions)